Caption: Revealing neurotoxic mechanisms of environmental toxicants. The illustration highlights novel and unique mechanistic insights supported by brain organoids: (1) Dysregulation of 3D intercellular communication; (2) Disruption of human-specific neurodevelopmental programs. The classical pathways include oxidative stress, neuroinflammation, receptor–ligand interactions, disruption of neurotransmitter homeostasis, and epigenetic regulation
Paper: Brain organoids in environmental neurotoxicology: applications, mechanisms, and future perspectives. Jiawen Liu, et al. Cell Biol Toxicol. 2026 Feb 23;42(1). PMC12995993, F3
Pathway figure: Revealing neurotoxic mechanisms of environmental toxicants
